3,5-Dihydroxy-1,4-naphthoquinone (cpd02540) in ModelSEED biochemistry

formula C10H5O4, charge -1, mass 189.0; SMILES O=C1[CH-]C(=O)c2cccc(O)c2C1=O; InChIKey XZNCTRIWEGPFDT-UHFFFAOYSA-N

Synonyms: 3-hydroxyjuglone; 8-hydroxy-1,4-dioxo-1,4-dihydronaphthalen-2-olate; 8-hydroxy-1,4-dioxo-1,4-dihydronaphthalen-2-olate anion

KEGG C04110; MetaCyc CPD-275; ChEBI 58026

Formed in:
- O2 + Juglone + AH2 <=> H2O + 3,5-Dihydroxy-1,4-naphthoquinone + A (rxn06654, EC 1.14.99.27)
- O2 + Juglone + Donor-H2 <=> H2O + H+ + 3,5-Dihydroxy-1,4-naphthoquinone + Acceptor (rxn19958, EC 1.14.99.27)
- O2 + 2 Juglone <=> 2 H+ + 2 3,5-Dihydroxy-1,4-naphthoquinone (rxn44251, EC 1.17.3.4)
- NAD + 3,5-dihydroxy-1,4-naphthoquinol <=> NADH + 2 H+ + 3,5-Dihydroxy-1,4-naphthoquinone (rxn45965, EC 1.1.1.M32)
- O2 + 2 3,5-dihydroxy-1,4-naphthoquinol <=> 2 H2O + 2 H+ + 2 3,5-Dihydroxy-1,4-naphthoquinone (rxn47342)